Carbon Tetrachloride (part 1 of 2)
Homo sapiens, Comparative Toxicogenomics Database, MeSH D002251

Carbon Tetrachloride results in increased expression of mRNA:
- APOA2, HTR1D, IGF2, IL6, MAPK12, NR1H4, TF (PMID 11566570)
- DDC, HTR2A, MAOA, TPH1 (PMID 35202708)
- CRYAB, SERPINH1 (PMID 16815347)
- GCLC, HMOX1 (PMID 32234387)
- ABCB1 (PMID 15120965)
- COL1A1 (PMID 17030193)
- NQO1 (PMID 39367970)

Carbon Tetrachloride results in increased expression of protein:
- BAX, DDC, DNM1L, FIS1, HTR2A, MAOA, TPH1 (PMID 35202708)
- CHRM1, CHRM3, CHRM5, HMOX1, NFE2L2, NQO1 (PMID 32234387)
- COL1A1 (PMID 17030193)
- GPT (PMID 39500482)

Carbon Tetrachloride results in decreased expression of mRNA:
- CRYBB3, DNPH1, MAPK3, MUTYH, PFDN5, PMS2, POU2F1, RRAD (PMID 11566570)
- ACTA2, COL1A1 (PMID 18207697)

Carbon Tetrachloride results in decreased expression of protein:
- MT-ATP6, BCL2, MT-CYB, MFN1, MT-ND1 (PMID 35202708)
- CDK1, CDK2 (PMID 36526012)
- CHRM2, CHRM4 (PMID 32234387)

Carbon Tetrachloride results in increased cleavage of protein:
- CASP3, CASP9 (PMID 35202708)

Carbon Tetrachloride results in increased phosphorylation of protein:
- ABL1 (PMID 17030193)

Carbon Tetrachloride results in increased activity of protein:
- CYP2E1 (PMID 17710613)

Carbon Tetrachloride results in increased secretion of protein:
- GPT (PMID 32234387)

Interactions in context:
- AADAC protein inhibits the reaction [Carbon Tetrachloride results in increased expression of HMOX1 mRNA] (PMID 39367970)
- [Carbon Tetrachloride co-treated with AADAC protein] results in increased expression of NQO1 mRNA (PMID 39367970)
- Deferoxamine inhibits the reaction [[Carbon Tetrachloride co-treated with AADAC protein] results in increased expression of NQO1 mRNA] (PMID 39367970)
- Deferoxamine promotes the reaction [AADAC protein inhibits the reaction [Carbon Tetrachloride results in increased expression of HMOX1 mRNA]] (PMID 39367970)
- Imatinib Mesylate inhibits the reaction [Carbon Tetrachloride results in increased phosphorylation of ABL1 protein] (PMID 17030193)
- Pentoxifylline promotes the reaction [Carbon Tetrachloride results in increased expression of ACTA2 mRNA] (PMID 18207697)
- Clorgyline inhibits the reaction [Carbon Tetrachloride results in decreased expression of ATP6 protein] (PMID 35202708)
- Clorgyline promotes the reaction [sarpogrelate inhibits the reaction [Carbon Tetrachloride results in decreased expression of ATP6 protein]] (PMID 35202708)
- MAOA protein affects the reaction [Carbon Tetrachloride results in decreased expression of ATP6 protein] (PMID 35202708)
- MitoTEMPO inhibits the reaction [Carbon Tetrachloride results in decreased expression of ATP6 protein] (PMID 35202708)
- sarpogrelate inhibits the reaction [Carbon Tetrachloride results in decreased expression of ATP6 protein] (PMID 35202708)
- sarpogrelate promotes the reaction [Clorgyline inhibits the reaction [Carbon Tetrachloride results in decreased expression of ATP6 protein]] (PMID 35202708)
- Clorgyline inhibits the reaction [Carbon Tetrachloride results in increased expression of BAX protein] (PMID 35202708)
- Clorgyline promotes the reaction [sarpogrelate inhibits the reaction [Carbon Tetrachloride results in increased expression of BAX protein]] (PMID 35202708)
- MAOA protein affects the reaction [Carbon Tetrachloride results in increased expression of BAX protein] (PMID 35202708)
- MitoTEMPO inhibits the reaction [Carbon Tetrachloride results in increased expression of BAX protein] (PMID 35202708)
- sarpogrelate inhibits the reaction [Carbon Tetrachloride results in increased expression of BAX protein] (PMID 35202708)
- sarpogrelate promotes the reaction [Clorgyline inhibits the reaction [Carbon Tetrachloride results in increased expression of BAX protein]] (PMID 35202708)
- Clorgyline inhibits the reaction [Carbon Tetrachloride results in decreased expression of BCL2 protein] (PMID 35202708)
- Clorgyline promotes the reaction [sarpogrelate inhibits the reaction [Carbon Tetrachloride results in decreased expression of BCL2 protein]] (PMID 35202708)
- MAOA protein affects the reaction [Carbon Tetrachloride results in decreased expression of BCL2 protein] (PMID 35202708)
- MitoTEMPO inhibits the reaction [Carbon Tetrachloride results in decreased expression of BCL2 protein] (PMID 35202708)
- sarpogrelate inhibits the reaction [Carbon Tetrachloride results in decreased expression of BCL2 protein] (PMID 35202708)
- sarpogrelate promotes the reaction [Clorgyline inhibits the reaction [Carbon Tetrachloride results in decreased expression of BCL2 protein]] (PMID 35202708)
- Clorgyline inhibits the reaction [Carbon Tetrachloride results in increased cleavage of CASP3 protein] (PMID 35202708)
- Clorgyline promotes the reaction [sarpogrelate inhibits the reaction [Carbon Tetrachloride results in increased cleavage of CASP3 protein]] (PMID 35202708)
- MAOA protein affects the reaction [Carbon Tetrachloride results in increased cleavage of CASP3 protein] (PMID 35202708)
- MitoTEMPO inhibits the reaction [Carbon Tetrachloride results in increased cleavage of CASP3 protein] (PMID 35202708)
- sarpogrelate inhibits the reaction [Carbon Tetrachloride results in increased cleavage of CASP3 protein] (PMID 35202708)
- sarpogrelate promotes the reaction [Clorgyline inhibits the reaction [Carbon Tetrachloride results in increased cleavage of CASP3 protein]] (PMID 35202708)
- Clorgyline inhibits the reaction [Carbon Tetrachloride results in increased cleavage of CASP9 protein] (PMID 35202708)
- Clorgyline promotes the reaction [sarpogrelate inhibits the reaction [Carbon Tetrachloride results in increased cleavage of CASP9 protein]] (PMID 35202708)
- MAOA protein affects the reaction [Carbon Tetrachloride results in increased cleavage of CASP9 protein] (PMID 35202708)
- MitoTEMPO inhibits the reaction [Carbon Tetrachloride results in increased cleavage of CASP9 protein] (PMID 35202708)
- sarpogrelate inhibits the reaction [Carbon Tetrachloride results in increased cleavage of CASP9 protein] (PMID 35202708)
- sarpogrelate promotes the reaction [Clorgyline inhibits the reaction [Carbon Tetrachloride results in increased cleavage of CASP9 protein]] (PMID 35202708)
- CCNDBP1 protein results in decreased susceptibility to Carbon Tetrachloride (PMID 16501603)
- 2-morpholin-4-yl-6-thianthren-1-yl-pyran-4-one inhibits the reaction [Carbon Tetrachloride results in decreased expression of CDK1 protein] (PMID 36526012)
- 2-morpholin-4-yl-6-thianthren-1-yl-pyran-4-one inhibits the reaction [Carbon Tetrachloride results in decreased expression of CDK2 protein] (PMID 36526012)
- CHRM2 protein inhibits the reaction [Carbon Tetrachloride results in increased secretion of GPT protein] (PMID 32234387)
- CHRM4 protein inhibits the reaction [Carbon Tetrachloride results in increased secretion of GPT protein] (PMID 32234387)
- Pentoxifylline promotes the reaction [Carbon Tetrachloride results in increased expression of COL1A1 mRNA] (PMID 18207697)
- Carbon Tetrachloride inhibits the reaction [CYP2E1 protein results in increased oxidation of 4-nitrophenol] (PMID 8531136, 9143349)
- Carbon Tetrachloride promotes the reaction [Cycloheximide results in increased degradation of CYP2E1 protein] (PMID 9143349)
- Carbon Tetrachloride results in increased degradation of and results in decreased activity of CYP2E1 protein (PMID 8531136)
- Cycloheximide promotes the reaction [Carbon Tetrachloride results in increased degradation of CYP2E1 protein] (PMID 8531136)
- CYP2E1 protein results in increased metabolism of Carbon Tetrachloride (PMID 15797236, 18350910, 8531136)
- Dimethylnitrosamine inhibits the reaction [Carbon Tetrachloride inhibits the reaction [CYP2E1 protein results in increased oxidation of 4-nitrophenol]] (PMID 8531136)
- Dimethylnitrosamine inhibits the reaction [Carbon Tetrachloride results in increased degradation of CYP2E1 protein] (PMID 8531136)
- Ethanol inhibits the reaction [Carbon Tetrachloride inhibits the reaction [CYP2E1 protein results in increased oxidation of 4-nitrophenol]] (PMID 8531136)
- Fomepizole inhibits the reaction [Carbon Tetrachloride inhibits the reaction [CYP2E1 protein results in increased oxidation of 4-nitrophenol]] (PMID 8531136)
- Fomepizole inhibits the reaction [Carbon Tetrachloride results in increased degradation of CYP2E1 protein] (PMID 8531136)
- Clorgyline inhibits the reaction [Carbon Tetrachloride results in decreased expression of CYTB protein] (PMID 35202708)
- Clorgyline promotes the reaction [sarpogrelate inhibits the reaction [Carbon Tetrachloride results in decreased expression of CYTB protein]] (PMID 35202708)
- MAOA protein affects the reaction [Carbon Tetrachloride results in decreased expression of CYTB protein] (PMID 35202708)
- MitoTEMPO inhibits the reaction [Carbon Tetrachloride results in decreased expression of CYTB protein] (PMID 35202708)
- sarpogrelate inhibits the reaction [Carbon Tetrachloride results in decreased expression of CYTB protein] (PMID 35202708)
- sarpogrelate promotes the reaction [Clorgyline inhibits the reaction [Carbon Tetrachloride results in decreased expression of CYTB protein]] (PMID 35202708)
- sarpogrelate inhibits the reaction [Carbon Tetrachloride results in increased expression of DDC mRNA] (PMID 35202708)
- sarpogrelate inhibits the reaction [Carbon Tetrachloride results in increased expression of DDC protein] (PMID 35202708)
- Clorgyline inhibits the reaction [Carbon Tetrachloride results in increased expression of DNM1L protein] (PMID 35202708)
- Clorgyline promotes the reaction [sarpogrelate inhibits the reaction [Carbon Tetrachloride results in increased expression of DNM1L protein]] (PMID 35202708)
- MAOA protein affects the reaction [Carbon Tetrachloride results in increased expression of DNM1L protein] (PMID 35202708)
- MitoTEMPO inhibits the reaction [Carbon Tetrachloride results in increased expression of DNM1L protein] (PMID 35202708)
- sarpogrelate inhibits the reaction [Carbon Tetrachloride results in increased expression of DNM1L protein] (PMID 35202708)
- sarpogrelate promotes the reaction [Clorgyline inhibits the reaction [Carbon Tetrachloride results in increased expression of DNM1L protein]] (PMID 35202708)
- Clorgyline inhibits the reaction [Carbon Tetrachloride results in increased expression of FIS1 protein] (PMID 35202708)
- Clorgyline promotes the reaction [sarpogrelate inhibits the reaction [Carbon Tetrachloride results in increased expression of FIS1 protein]] (PMID 35202708)
- MAOA protein affects the reaction [Carbon Tetrachloride results in increased expression of FIS1 protein] (PMID 35202708)
- MitoTEMPO inhibits the reaction [Carbon Tetrachloride results in increased expression of FIS1 protein] (PMID 35202708)
- sarpogrelate inhibits the reaction [Carbon Tetrachloride results in increased expression of FIS1 protein] (PMID 35202708)
- sarpogrelate promotes the reaction [Clorgyline inhibits the reaction [Carbon Tetrachloride results in increased expression of FIS1 protein]] (PMID 35202708)
- [Medroxyprogesterone Acetate co-treated with Carbon Tetrachloride] results in increased expression of FN1 protein (PMID 1465320)
- GFER protein affects the susceptibility to Carbon Tetrachloride (PMID 14980112)
- POSTN protein promotes the reaction [Carbon Tetrachloride results in increased expression of GPT protein] (PMID 32344006)
- Ursolic Acid inhibits the reaction [Carbon Tetrachloride results in increased expression of GPT protein] (PMID 39500482)
- Deferoxamine inhibits the reaction [Carbon Tetrachloride results in increased expression of HMOX1 mRNA] (PMID 39367970)
- PON1 protein inhibits the reaction [Carbon Tetrachloride results in increased secretion of IL1B protein] (PMID 20079818)
- PON3 protein inhibits the reaction [Carbon Tetrachloride results in increased secretion of IL1B protein] (PMID 20079818)
- [Dexamethasone co-treated with IL6 protein] results in decreased susceptibility to Carbon Tetrachloride (PMID 2326272)
- Carbidopa inhibits the reaction [Carbon Tetrachloride results in increased expression of MAOA mRNA] (PMID 35202708)
- Carbidopa inhibits the reaction [Carbon Tetrachloride results in increased expression of MAOA protein] (PMID 35202708)
- MAOA protein affects the reaction [Carbon Tetrachloride results in decreased expression of MFN1 protein] (PMID 35202708)
- MAOA protein affects the reaction [Carbon Tetrachloride results in decreased expression of ND1 protein] (PMID 35202708)
- sarpogrelate inhibits the reaction [Carbon Tetrachloride results in increased expression of MAOA mRNA] (PMID 35202708)
- sarpogrelate inhibits the reaction [Carbon Tetrachloride results in increased expression of MAOA protein] (PMID 35202708)
- Clorgyline inhibits the reaction [Carbon Tetrachloride results in decreased expression of MFN1 protein] (PMID 35202708)
- Clorgyline promotes the reaction [sarpogrelate inhibits the reaction [Carbon Tetrachloride results in decreased expression of MFN1 protein]] (PMID 35202708)
- MitoTEMPO inhibits the reaction [Carbon Tetrachloride results in decreased expression of MFN1 protein] (PMID 35202708)
- sarpogrelate inhibits the reaction [Carbon Tetrachloride results in decreased expression of MFN1 protein] (PMID 35202708)
- sarpogrelate promotes the reaction [Clorgyline inhibits the reaction [Carbon Tetrachloride results in decreased expression of MFN1 protein]] (PMID 35202708)
- Clorgyline inhibits the reaction [Carbon Tetrachloride results in decreased expression of ND1 protein] (PMID 35202708)
- Clorgyline promotes the reaction [sarpogrelate inhibits the reaction [Carbon Tetrachloride results in decreased expression of ND1 protein]] (PMID 35202708)
- sarpogrelate inhibits the reaction [Carbon Tetrachloride results in decreased expression of ND1 protein] (PMID 35202708)
- sarpogrelate promotes the reaction [Clorgyline inhibits the reaction [Carbon Tetrachloride results in decreased expression of ND1 protein]] (PMID 35202708)
- Deferoxamine inhibits the reaction [Carbon Tetrachloride results in increased expression of NQO1 mRNA] (PMID 39367970)
- PON1 protein inhibits the reaction [Carbon Tetrachloride results in decreased abundance of Glutathione] (PMID 20079818)
- PON1 protein inhibits the reaction [Carbon Tetrachloride results in increased abundance of Malondialdehyde] (PMID 20079818)
- PON1 protein inhibits the reaction [Carbon Tetrachloride results in increased secretion of TNF protein] (PMID 20079818)
- PON1 protein results in decreased susceptibility to Carbon Tetrachloride (PMID 20079818)
- PON3 protein inhibits the reaction [Carbon Tetrachloride results in decreased abundance of Glutathione] (PMID 20079818)
- PON3 protein inhibits the reaction [Carbon Tetrachloride results in increased abundance of Malondialdehyde] (PMID 20079818)
- PON3 protein inhibits the reaction [Carbon Tetrachloride results in increased secretion of TNF protein] (PMID 20079818)
- PON3 protein results in decreased susceptibility to Carbon Tetrachloride (PMID 20079818)
- sarpogrelate inhibits the reaction [Carbon Tetrachloride results in increased expression of TPH1 mRNA] (PMID 35202708)
- sarpogrelate inhibits the reaction [Carbon Tetrachloride results in increased expression of TPH1 protein] (PMID 35202708)

Effects on cell and tissue processes:
- Carbon Tetrachloride results in increased apoptotic process, in Liver, Cell Line (PMID 35202708)
- [Carbon Tetrachloride results in increased apoptotic process] which results in decreased expression of BCL2 protein, in Liver, Cell Line (PMID 35202708)
- [Carbon Tetrachloride results in increased apoptotic process] which results in increased cleavage of CASP3 protein, in Liver, Cell Line (PMID 35202708)
- [Carbon Tetrachloride results in increased apoptotic process] which results in increased cleavage of CASP9 protein, in Liver, Cell Line (PMID 35202708)
- [Carbon Tetrachloride results in increased apoptotic process] which results in increased expression of BAX protein, in Liver, Cell Line (PMID 35202708)
- Clorgyline inhibits the reaction [Carbon Tetrachloride results in increased apoptotic process], in Liver, Cell Line (PMID 35202708)
- Clorgyline inhibits the reaction [[Carbon Tetrachloride results in increased apoptotic process] which results in decreased expression of BCL2 protein], in Liver, Cell Line (PMID 35202708)
- Clorgyline inhibits the reaction [[Carbon Tetrachloride results in increased apoptotic process] which results in increased cleavage of CASP3 protein], in Liver, Cell Line (PMID 35202708)
- Clorgyline inhibits the reaction [[Carbon Tetrachloride results in increased apoptotic process] which results in increased cleavage of CASP9 protein], in Liver, Cell Line (PMID 35202708)
- Clorgyline inhibits the reaction [[Carbon Tetrachloride results in increased apoptotic process] which results in increased expression of BAX protein], in Liver, Cell Line (PMID 35202708)
- Clorgyline promotes the reaction [sarpogrelate inhibits the reaction [Carbon Tetrachloride results in increased apoptotic process]], in Liver, Cell Line (PMID 35202708)
- Clorgyline promotes the reaction [sarpogrelate inhibits the reaction [[Carbon Tetrachloride results in increased apoptotic process] which results in decreased expression of BCL2 protein]], in Liver, Cell Line (PMID 35202708)
- Clorgyline promotes the reaction [sarpogrelate inhibits the reaction [[Carbon Tetrachloride results in increased apoptotic process] which results in increased cleavage of CASP3 protein]], in Liver, Cell Line (PMID 35202708)
- Clorgyline promotes the reaction [sarpogrelate inhibits the reaction [[Carbon Tetrachloride results in increased apoptotic process] which results in increased cleavage of CASP9 protein]], in Liver, Cell Line (PMID 35202708)
- Clorgyline promotes the reaction [sarpogrelate inhibits the reaction [[Carbon Tetrachloride results in increased apoptotic process] which results in increased expression of BAX protein]], in Liver, Cell Line (PMID 35202708)
- MAOA protein affects the reaction [Carbon Tetrachloride results in increased apoptotic process], in Liver, Cell Line (PMID 35202708)
